Organism: Homo sapiens
Assembly: Heterodimer

Components:
GOLGA7 (Golgin subfamily A member 7, UniProt Q7Z5G4), 1 copy
ZDHHC9 (Palmitoyltransferase ZDHHC9, UniProt Q9Y397), 1 copy

EC: 2.3.1.225
Rhea reactions: RHEA:36683
PDB structures: 8HF3
Evidence: physical interaction evidence used in manual assertion (ECO:0000353); emdb:EMD-34711
References: PMID 38182928

Complex: Palmitoyltransferase complex, GOLGA7-ZDHHC9
Complex Portal accession: CPX-26588
Also called: GCP16-ZDHHC9 complex

Cystine palmitoyltransferase complex which catalyzes the addition of palmitate specifically for C-terminal HRAS (P01112) and NRAS (P01111). Palmitoylation of proteins occurs through a two step reaction: the autopalmitoylation of the enzyme to create a palmitoyl-ZDHHC9 intermediate followed by the transfer of the palmitoyl moiety to the RAS substrate. Palmitoyl-CoA serves as the palmitate donor.

Properties: ZDHHC7 contains a Type II polyproline (PPII) helix, a unique feature of DHHC-domain containing proteins that requires an accessory protein such as GOLGA7 to function. GOLGA7 binds to a surface of ZDHHC7 opposite to ZDHHC7's DHHC motif, suggesting that GOLGA7 is required to stabilise the structure of ZDHHC7 rather than a direct involvment in the catalytic process. Complex palmitoylates cysteine residues upstream of the CAAX motif in HRAS and NRAS.

Gene Ontology: peptidyl-L-cysteine S-palmitoylation (GO:0018230); palmitoyltransferase activity (GO:0016409); palmitoyltransferase complex (GO:0002178)